ACE-BDKRB2 complex
Homo sapiens, CORUM

ACE and B2 receptors move together on the membrane and into the cell after bradykinin stimulation. Both proteins were internalized together on a time scale similar to that for internalization of the stimulated B2 receptor alone (PMID: 17077303).

Functions: regulation of systemic arterial blood pressure by renin-angiotensin; G protein-coupled receptor signaling pathway; regulation of blood pressure
Cell line: CHO cells
Purification: coimmunoprecipitation; fluorescent resonance energy transfer
Reference: PMID 17077303

Subunits (2):
- ACE (angiotensin I converting enzyme): Angiotensin-converting enzyme
- BDKRB2 (bradykinin receptor B2): B2 bradykinin receptor
